Urea cycle in Xenopus tropicalis (Western clawed frog) (Silurana tropicalis)

Class: Nitrogen metabolism

Sub-pathway: (N(omega)-L-arginino)succinate from L-aspartate and L-citrulline
Step 1 of 1: Argininosuccinate synthase, gene ass1, UniProt Q5M8Z6, EC 6.3.4.5
  L-citrulline + L-aspartate + ATP = 2-(N(omega)-L-arginino)succinate + AMP + diphosphate + H(+) [RHEA:10932]
  Location: Cytoplasm, cytosol
  Evidence for the pathway: by similarity
